microRNA: hsa-let-7f-2-3p
Species: Homo sapiens
Database: DIANA-TarBase

Experimentally supported targets (41):
- KLHDC10 (kelch domain containing 10)
- ZNF518A (zinc finger protein 518A)
- CUL1 (cullin 1)
- EIF4G2 (eukaryotic translation initiation factor 4 gamma 2)
- ATXN1L (ataxin 1 like)
- NAB1 (NGFI-A binding protein 1)
- AKAP11 (A-kinase anchoring protein 11)
- PDE4D (phosphodiesterase 4D)
- RPRD1A (regulation of nuclear pre-mRNA domain containing 1A)
- USP1 (ubiquitin specific peptidase 1)
- MOB4 (MOB family member 4, phocein)
- MAX (MYC associated transcriptional regulator X)
- RNF19A (ring finger protein 19A, RBR E3 ubiquitin protein ligase)
- MYO6 (myosin VI)
- TUBE1 (tubulin epsilon 1)
- LNPEP (leucyl and cystinyl aminopeptidase)
- FBXL16 (F-box and leucine rich repeat protein 16)
- ESRP1 (epithelial splicing regulatory protein 1)
- IL7 (interleukin 7)
- ZC3H8 (zinc finger CCCH-type containing 8)
- PPIP5K2 (diphosphoinositol pentakisphosphate kinase 2)
- RAB21 (RAB21, member RAS oncogene family)
- MRGBP (MRG domain binding protein)
- GMDS (GDP-mannose 4,6-dehydratase)
- KBTBD6 (kelch repeat and BTB domain containing 6)
- TFG (trafficking from ER to golgi regulator)
- HSPA14 (heat shock protein family A (Hsp70) member 14)
- ST8SIA4 (ST8 alpha-N-acetyl-neuraminide alpha-2,8-sialyltransferase 4)
- SUZ12 (SUZ12 polycomb repressive complex 2 subunit)
- BAP1 (BRCA1 associated deubiquitinase 1)
- EPM2AIP1 (EPM2A interacting protein 1)
- FOXO3 (forkhead box O3)
- ZNF746 (zinc finger protein 746)
- SAMD8 (sterile alpha motif domain containing 8)
- ZNF107 (zinc finger protein 107)
- MET (MET proto-oncogene, receptor tyrosine kinase)
- NFAT5 (nuclear factor of activated T cells 5)
- MASTL (microtubule associated serine/threonine kinase like)
- TAB2 (TGF-beta activated kinase 1 (MAP3K7) binding protein 2)
- PKN2 (protein kinase N2)
- TMEM161B (transmembrane protein 161B)
